One subsystem of iJN678, a genome-scale metabolic model of Synechocystis sp. PCC 6803: 4 reactions.

Boundary reactions, cytosol, leaves the system: PHB granule; Cyanophycin (multi-Larginyl-poli [L--aspartic acid]) polimer (n+2); DNA 5-methylcytosine; 5-Methylthio-5-deoxy-D-ribulose 1-phosphate.

Subsystem: Intracellular demand